Reaction: ent-kaur-16-ene + a reduced flavin + O2 = ent-kaur-16-en-19-ol + an oxidized flavin + H2O
Not balanced or not checked.
Compounds:
- ent-kaur-16-ene (MNXM1188; chebi:15415), C20H32, charge 0, SMILES C=C1C[C@@]23CC[C@@H]4C(C)(C)CCC[C@@]4(C)[C@@H]2CC[C@@H]1C3
- a reduced flavin (MNXM728238; chebi:62787), C12H11N4O2*, charge 0, SMILES [*]N1C2=CC(C)=C(C)C=C2NC2=C1NC(=O)NC2=O
- O2 (MNXM735438; chebi:15379), O2, charge 0, SMILES O=O
- ent-kaur-16-en-19-ol (MNXM1364078; chebi:15416), C20H32O, charge 0, SMILES C=C1C[C@@]23CC[C@@H]4[C@](C)(CO)CCC[C@@]4(C)[C@@H]2CC[C@@H]1C3
- an oxidized flavin (MNXM729100; chebi:60531), C12H8N4O2*, charge -1, SMILES [*]N1C2=CC(C)=C(C)C=C2N=C2C(=O)[N-]C(=O)N=C21
- H2O (WATER; mnx:WATER), H2O, charge 0, SMILES [H]O[H]

The same reaction in each source database:
- MetaCyc: ent-kaurene + dioxygen + a reduced [NADPH-hemoprotein reductase] => ent-kaurenol + H2O + an oxidized [NADPH-hemoprotein reductase]

Names: ent-kaur-16-ene,NADPH:oxygen oxidoreductase (hydroxylating)

Source identifiers: MetaCyc 1.14.13.78-RXN
MetaNetX MNXR149465
